mespab (ZFIN:ZDB-GENE-090817-2)
Organism: Danio rerio
Type: Gene Ontology causal activity model

Annotated activities:
- mespab acts causally upstream of or within somite specification [PMID 27385009]
- mespab acts causally upstream of or within determination of heart left/right asymmetry [PMID 27554166]
- mespab acts causally upstream of or within somite rostral/caudal axis specification [PMID 27385009]